# arginine decarboxylase
KEGG ortholog K01583
EC: 4.1.1.19

Reactions catalysed
L-Arginine <=> Agmatine + CO2 (R00566)

Pathways
Arginine and proline metabolism (map00330)
Metabolic pathways (map01100)
Biosynthesis of secondary metabolites (map01110)

Functional classification
Enzymes > 4. Lyases > 4.1  Carbon-carbon lyases > 4.1.1  Carboxy-lyases > 4.1.1.19  arginine decarboxylase

Genes in model organisms
Homo sapiens (human): AZIN2
Mus musculus (house mouse): Azin2
Arabidopsis thaliana (thale cress): ADC1, ADC2
Rattus norvegicus (rat): Azin2
Oryza sativa japonica (Japanese rice): ADC2, ADC1

Cross-references
GO: 0008792

References
Zhu MY et al. Expression of human arginine decarboxylase, the biosynthetic enzyme for agmatine. Biochim Biophys Acta 1670:156-64 (2004) doi:10.1016/j.bbagen.2003.11.006
